Curated chemical-gene interactions, Comparative Toxicogenomics Database
Organism: Nucella lapillus

The compound results in increased activity of protein:
- RXRA (PMID 30639747)

Interactions in context:
- RXRA protein mutant form results in decreased susceptibility to the compound (PMID 30639747)

Effects on cell and tissue processes:
- [the compound results in increased activity of RXRA protein] which results in increased positive regulation of DNA-templated transcription, in COS Cells (PMID 30639747)

Compound: tributyltin (MeSH C011559)
